L-serine zwitterion
Type: small molecule
Organism: Homo sapiens
Identifier: CHEBI:33384

Targets:
- L-serine zwitterion (small molecule) up-regulates the quantity of L-cystathionine dizwitterion (small molecule) as its precursor. PMID 23981774